BHLHE40 (basic helix-loop-helix family, member e40)
Signalling relations curated in SPIKE. Organism: Homo sapiens.

Member of: BHLHE40/41 (family)
Upstream: EPAS1/ARNT regulates (effect not stated) BHLHE40 by transcription regulation [Holmquist-Mengelbier 2006, PMID 17097563]
Interacts with: VIM (IP) [PMID 16169070]; ZHX1 (IP) [PMID 16169070, 16713569]; UBE2I (Y2H) [PMID 11278694, 17145710]; TP53 [PMID 17347673]; BRD7 (IP) [PMID 16169070]; SETDB1 (IP) [PMID 16169070]; MDM2 (IP) [PMID 17347673]; CHD3 (IP) [PMID 16169070]; TOLLIP (Y2H) [PMID 20936779]